# N1a-N1b:*-C4a:C8y-C8y
KEGG reaction class RC00263 (atom-type changes at the reaction centre, the different atoms and the matched atoms)

Substrate-product pairs
* 5-Hydroxy-N-formylkynurenine / 5-Hydroxykynurenine
* Formamidopyrimidine nucleoside triphosphate / 2,5-Diaminopyrimidine nucleoside triphosphate
* Anthranilate / Formylanthranilate
* 5-Acetylamino-6-formylamino-3-methyluracil / 5-Acetylamino-6-amino-3-methyluracil
* 1-(5'-Phosphoribosyl)-5-amino-4-imidazolecarboxamide / 1-(5'-Phosphoribosyl)-5-formamido-4-imidazolecarboxamide
* L-Kynurenine / L-Formylkynurenine
* 2,5-Diamino-6-(5-phospho-D-ribosylamino)pyrimidin-4(3H)-one / 2-Amino-5-formylamino-6-(5-phospho-D-ribosylamino)pyrimidin-4(3H)-one

Reactions
* 5-Hydroxy-N-formylkynurenine + H2O <=> 5-Hydroxykynurenine + Formate (R04911)
* Formamidopyrimidine nucleoside triphosphate + H2O <=> 2,5-Diaminopyrimidine nucleoside triphosphate + Formate (R05046)
* Formylanthranilate + H2O <=> Formate + Anthranilate (R00988)
* 5-Acetylamino-6-formylamino-3-methyluracil <=> 5-Acetylamino-6-amino-3-methyluracil (R07941)
* Formate + ATP + 1-(5'-Phosphoribosyl)-5-amino-4-imidazolecarboxamide <=> ADP + Orthophosphate + 1-(5'-Phosphoribosyl)-5-formamido-4-imidazolecarboxamide (R06975)
* 10-Formyltetrahydrofolate + 1-(5'-Phosphoribosyl)-5-amino-4-imidazolecarboxamide <=> Tetrahydrofolate + 1-(5'-Phosphoribosyl)-5-formamido-4-imidazolecarboxamide (R04560)
* L-Formylkynurenine + H2O <=> Formate + L-Kynurenine (R01959)
* 2-Amino-5-formylamino-6-(5-phospho-D-ribosylamino)pyrimidin-4(3H)-one + H2O <=> 2,5-Diamino-6-(5-phospho-D-ribosylamino)pyrimidin-4(3H)-one + Formate (R09374)

Pathways
* Purine metabolism (rn00230)
* Caffeine metabolism (rn00232)
* Tryptophan metabolism (rn00380)
* Riboflavin metabolism (rn00740)
* Folate biosynthesis (rn00790)
* Metabolic pathways (rn01100)
* Biosynthesis of secondary metabolites (rn01110)
* Biosynthesis of cofactors (rn01240)

Orthologs
* phosphoribosylaminoimidazolecarboxamide formyltransferase / IMP cyclohydrolase [EC:2.1.2.3 3.5.4.10] (K00602)
* arylformamidase [EC:3.5.1.9] (K01432)
* phosphoribosylglycinamide/phosphoribosylaminoimidazolecarboxamide formyltransferase [EC:2.1.2.2 2.1.2.3] (K01492)
* GTP cyclohydrolase IA [EC:3.5.4.16] (K01495)
* 5-formaminoimidazole-4-carboxamide-1-(beta)-D-ribofuranosyl 5'-monophosphate synthetase [EC:6.3.4.23] (K06863)
* arylformamidase [EC:3.5.1.9] (K07130)
* GTP cyclohydrolase IB [EC:3.5.4.16] (K09007)
* kynurenine formamidase [EC:3.5.1.9] (K14263)
* 2-amino-5-formylamino-6-ribosylaminopyrimidin-4(3H)-one 5'-monophosphate deformylase [EC:3.5.1.102] (K14653)
* GTP cyclohydrolase I [EC:3.5.4.16] (K22391)
